Organism: Homo sapiens

Receptors in cell-cell communication lists:
- FZD 1-10: listed by Kirouac 2010

Ligand: wingless-type MMTV integration site family, member 5A (WNT5A)